Caption: Schematic of ACY1 downregulation enhances the radiosensitivity of cetuximab-resistant colorectal cancer by inactivating the Wnt/β-catenin signaling pathway.
Paper: ACY1 Downregulation Enhances the Radiosensitivity of Cetuximab-Resistant Colorectal Cancer by Inactivating the Wnt/β-Catenin Signaling Pathway. Wulin Shan, et al. Cancers (Basel). 2022 Nov;14(22):5704. PMC9688869, F8
Pathway figure: ACY1 Downregulation Enhances the Radiosensitivity of Cetuximab-Resistant Colorectal Cancer by Inactivating the Wnt/Beta-Catenin Signaling Pathway
